Relations of Homo sapiens STAU1 in Comparative Toxicogenomics Database, through Pathway Commons
Gene-to-gene relations here were derived automatically, often by joining two papers through a shared chemical. They need not mean that one gene acts on the other.

STAU1 has its expression controlled by FGF2 [PMID 37664457]; INS [PMID 28628672]; PPARA [PMID 19710929].
STAU1 has its state changed by AQP7 [PMID 11972053, 32406909]; AQP9 [PMID 11972053, 19341753, 32406909]; AS3MT [PMID 28537708, 32406909]; CTSL [PMID 23968587, 32406909]; GSTO1 [PMID 16930657, 32406909]; OGA; PNP [PMID 12928150, 19248796, 32406909]; SLCO1B1 [PMID 16479312, 32406909].
STAU1 is affected by 1-chloro-2,4-dinitrobenzene; 3-isobutyl-1-methyl-7H-xanthine [PMID 28628672]; 4,4'-sulfonyldiphenol [PMID 34186270]; 5-fluorouracil [PMID 16709241]; FR900359 [PMID 37730182]; Salinomycin [PMID 19682730]; aflatoxin B1 [PMID 27153756]; arsenite(3-) [PMID 32406909]; benzo[a]pyrene [PMID 27901495]; benzo[a]pyrene diol epoxide I [PMID 19150397]; bisphenol A [PMID 28628672, 34186270, 37567409]; bisphenol F [PMID 28628672, 34186270]; caffeine [PMID 35688186]; copper(II) chloride [PMID 17211630]; dexamethasone [PMID 28628672]; disodium selenite [PMID 18175754]; diuron [PMID 35967413]; doxorubicin [PMID 29803840]; enzyme inhibitor [PMID 23301498]; indometacin [PMID 28628672]; ivermectin [PMID 32959892]; pirinixic acid [PMID 19710929]; ribonucleotide; trichostatin A [PMID 28542535]; urethane [PMID 28818685].
STAU1 is affected by valproic acid [PMID 25979313].
STAU1 is in a complex with G3BP1.